Histidinol-phosphatase (HIS2, UniProt P38635)

Organism: Saccharomyces cerevisiae S288C
EC: 3.1.3.15

Reactions catalysed:
L-histidinol phosphate + Water => L-Histidinol + Phosphate